MNXR152440: UDP-glucose:flavonol 7-O-beta-D-glucosyltransferase

Reaction: UDP (MNXM1102128) + quercetin 7-O-beta-D-glucoside (MNXM739092) = UDP-alpha-D-glucose (MNXM1364019) + quercetin (MNXM620)
Mass and charge balanced.
Compounds:
- UDP (MNXM1102128; chebi:58223), C9H11N2O12P2, charge -3, SMILES O=C1C=CN([C@@H]2O[C@H](COP(=O)([O-])OP(=O)([O-])[O-])[C@@H](O)[C@H]2O)C(=O)N1
- quercetin 7-O-beta-D-glucoside (MNXM739092; chebi:28529), C21H20O12, charge 0, SMILES O=C1C(O)=C(C2=CC(O)=C(O)C=C2)OC2=C1C(O)=CC(O[C@@H]1O[C@H](CO)[C@@H](O)[C@H](O)[C@H]1O)=C2
- UDP-alpha-D-glucose (MNXM1364019; chebi:58885), C15H22N2O17P2, charge -2, SMILES O=C1C=CN([C@@H]2O[C@H](COP(=O)([O-])OP(=O)([O-])O[C@H]3O[C@H](CO)[C@@H](O)[C@H](O)[C@H]3O)[C@@H](O)[C@H]2O)C(=O)N1
- quercetin (MNXM620; chebi:57694), C15H9O7, charge -1, SMILES O=C1C(O)=C(C2=CC(O)=C(O)C=C2)OC2=C1C(O)=CC([O-])=C2
EC numbers: 2.4.1.237 (flavonol 7-O-beta-glucosyltransferase)

The same reaction in each source database:
- KEGG R06810 (UDP-glucose:flavonol 7-O-beta-D-glucosyltransferase): Quercetin + UDP-glucose <=> Quercimeritrin + UDP
- MetaCyc RXN-8264: UDP-alpha-D-glucose + quercetin => quercetin 7-O-glucoside + UDP + H+
- ModelSEED rxn24728 (RXN-8264.c): H+ + Quercetin + UDP-GLUCOSE = UDP + Quercetin 7-O-glucoside
- ModelSEED rxn37929 (2.4.1.237-RXN.e.maizeexp.CPD-12575_CPD-520_CPD-8006): UDP-glucose + H+ + Quercetin = UDP + Quercetin 7-O-glucoside
- ModelSEED rxn38454 (RXN-8264.e): H+ + Quercetin + UDP-GLUCOSE = UDP + Quercetin 7-O-glucoside
